Category: JNK/p38 MAPK signaling pathway
Organism: Homo sapiens
Source: CPAD, pathway

Members (2):
1. NEBL, NOTCH1